Thermodynamics of the reactions of UDPglucose-hexose-1-phosphate uridylyltransferase (EC 2.7.7.12), NIST TECRDB

UDPglucose(aq) + D-galactose 1-phosphate(aq) =-D-glucose 1-phosphate(aq) + UDPgalactose(aq)
  Wong L.-J.; Frey P.A.; Biochemistry; 13 3889 (1974). Method: enzymatic assay. Buffer: sodium bicinate (0.1 mol dm-3).
  - K' 2.1, T 300.15 K, pH 8.5, rating B
UDPglucose(aq) + D-galactose 1-phosphate(aq) =-D-glucose 1-phosphate(aq) + UDPgalactose(aq)
  Hurahashi K.; Sugimura A.; J. Biol. Chem.; 235 940 (1960). Method: spectrophotometry and enzymatic assay. Buffer: glycine (0.1 mol dm-3).
  - K' 1.1, T 303.15 K, pH 8.75, rating C